Ndufs3: innate immunity interactions
Curated in InnateDB. Organism: Mus musculus.

- Cleavage reaction involving GZMA and Ndufs3 (protein cleavage; GZMA as enzyme, Ndufs3 as enzyme target). protease assay, PMID 18485875